MNXR178921: TRANS-RXNAVI-26524.ce.brachyexp.D-ERYTHRULOSE_D-ERYTHRULOSE

Reaction: PMF [side 1] + D-erythrulose [side 1] = PMF [side 2] + D-erythrulose [side 2]
Mass and charge balanced. Transport between compartments.

The same reaction in each source database:
- ModelSEED rxn29635 (TRANS-RXNAVI-26524.ce.brachyexp.D-ERYTHRULOSE_D-ERYTHRULOSE): H+ [outside] + D-Erythrulose [outside] = H+ [inside] + D-Erythrulose [inside]
